# ATP1A4
Organism: Homo sapiens
Protein name: Sodium/potassium-transporting ATPase subunit alpha-4

Ligands in cell-cell communication lists:
Sodium: listed by MetaLinksDB; metabolite activation; score 977